7-(4-fluorophenyl)-N2-(3-methoxy-4-(3-methyl-1H-1,2,4-triazol-1-yl)phenyl)-N4-methyl-6,7-dihydro-5H-cyclopenta(d)pyrimidine-2,4-diamine
Homo sapiens, Comparative Toxicogenomics Database, MeSH C000619244

7-(4-fluorophenyl)-N2-(3-methoxy-4-(3-methyl-1H-1,2,4-triazol-1-yl)phenyl)-N4-methyl-6,7-dihydro-5H-cyclopenta(d)pyrimidine-2,4-diamine results in decreased activity of protein:
- ABCB11, ABCC4 (PMID 37261863)

7-(4-fluorophenyl)-N2-(3-methoxy-4-(3-methyl-1H-1,2,4-triazol-1-yl)phenyl)-N4-methyl-6,7-dihydro-5H-cyclopenta(d)pyrimidine-2,4-diamine affects the activity of protein:
- APH1A (PMID 37261863)
